Caption: The dynamic change of sugar pathway genes after P. capsici infection in 305R. The pathway map was made based on map00500 (Starch and sucrose metabolism) from KEGG PATHWAY Database. Upregulated genes were labeled in red color while downregulated genes were labeled in green color
Paper: The dissection of R genes and locus Pc5.1 in Phytophthora capsici infection provides a novel view of disease resistance in peppers. Jin-Song Du, et al. BMC Genomics. 2021;22:372. PMC8139160, F4
Pathway figure: Dissection of R genes and locus Pc5.1 in Phytophthora capsici infection provides a novel view of disease resistance in peppers
